Pathway: phosphatidylethanolamine biosynthesis
Organism: Ralstonia pickettii (strain 12J)

Class: Phospholipid metabolism

Sub-pathway: phosphatidylethanolamine from CDP-diacylglycerol
Step 2 of 2: Phosphatidylserine decarboxylase proenzyme, gene psd (Rpic_2225), UniProt B2U7S2, EC 4.1.1.65
  a 1,2-diacyl-sn-glycero-3-phospho-L-serine + H(+) = a 1,2-diacyl-sn-glycero-3-phosphoethanolamine + CO2 [RHEA:20828]
  Cofactors: pyruvate
  Location: Cell membrane; Peripheral membrane protein
  Evidence for the pathway: by sequence model
